Compound: Nevirapine
KEGG compound C07263

## Properties
Formula: C15H14N4O
Exact mass: 266.1168
Mol weight: 266.30

## Comment
Same as: D00435

## Cross-references
CAS: 129618-40-2
PubChem: 9472
PDB-CCD: NVP[PDBj]
NIKKAJI: J420.601K
